Reaction: H2O + Lacto-N-fucopentaose I <-> Lactose + Fuc-alpha1->2Gal-beta1->3GlcNAc (SABIO-RK)

Bifidobacterium longum: lacto-N-biosidase (EC 3.2.1.140), lnbX (P0DW93). Source: Lacto-N-biosidase encoded by a novel gene of Bifidobacterium longum subspecies longum shows unique substrate specificity and requires a designated chaperone for its active expression (PMID 23843461).
  H2O + Lacto-N-fucopentaose I => Fuc-alpha1->2Gal-beta1->3GlcNAc + Lactose; rate law Michaelis-Menten; recombinant; 25 °C; concentration(unknown compound) 1.4e-07 M, kcat 13.5 ± 1.5 s^-1, Km(Lacto-N-fucopentaose I) 0.0146 ± 0.0043 M, kcat/Km(Lacto-N-fucopentaose I) 923 ± 179 M^-1 s^-1